Data on one enzyme class from the literature (BRENDA) (part 3 of 14)

Substrates and products (continued):
- 2 4-fluoroacetophenone + 2 NADPH + 2 H+ -> (1S)-1-(4-fluorophenyl)ethanol + (1R)-1-(4-fluorophenyl)ethanol + 2 NADP+ (product: wild-type, (R)-configuration of product with 46% enantiomeric excess, mutant Q245H, (S)-configuration with 92%, mutant Q245P, with 90%, mutant Q245L, with 93% enantiomeric excess, respectively); Sporidiobolus salmonicolor [Zhu 2008]
- 2 ferricyanide + NADPH -> 2 ferrocyanide + NADP+ + H+; Homo sapiens [Wermuth 1981]
- 2'-fluoroacetophenone + NADPH + H+ -> ? + NADP+ (20.2% activity compared to ethyl 4-chloroacetoacetate); Bacillus subtilis, Bacillus subtilis 168 [Luo 2019]
- 2'-methoxyacetophenone + NADPH + H+ -> 1-(2-methoxyphenyl)ethanol + NADP+ (reduction of the sterically bulky ketone to the corresponding alcohol with excellent optical purity); Sporidiobolus salmonicolor [Zhu 2006c]
- 2,2,2-trifluoro-1-phenylethan-1-one + NADPH + H+ -> 2,2,2-trifluoro-1-phenylethan-1-ol + NADP+ (99.6% conversion after 24 h, 91.5% R-enantiomeric excess); Bacillus subtilis, Bacillus subtilis WB600 [Naeem 2018]
- 2,2,2-trifluoroacetophenone + NADPH + H+ -> (1S)-2,2,2-trifluoro-1-phenylethanol + NADP+ (126.2% activity compared to ethyl 4-chloroacetoacetate); Bacillus subtilis, Bacillus subtilis 168 [Luo 2019]
- 2,2,2-trifluoroacetophenone + NADPH + H+ -> (1S)-2,2,2-trifluoro-1-phenylethanol + NADP+ (best substrate, 462% of the activity with ethyl 2-methyl-3-oxobutanoate); Thermotoga maritima [Ma 2013]
- 2,2,2-trifluoroacetophenone + NADPH + H+ -> (R)-2,2,2-trifluoro-1-phenylethanol + NADP+ (140% of the activity with 2-chloroacetophenone; product: 100% conversion, 99% enantiomeric excess); Bacillus sp. (in: Bacteria), Bacillus sp. (in: Bacteria) ECU0013 [Ni 2011]
- 2,2,2-trifluoroacetophenone + NADPH + H+ -> alpha-(trifluoromethyl)benzyl alcohol + NADP+; Ogataea minuta [Honda 2019]
- 2,2,2-trifluoroacetophenone + NADPH + H+ <=> (1S)-2,2,2-trifluoro-1-phenylethanol + NADP+ (the preferred substrate is asymmetrically reduced in a coupled NADPH-regeneration system with an enantioselectivity of 99.8% and a conversion of 98%); Thermotoga maritima, Thermotoga maritima DSM 3109, Thermotoga maritima MSB8 / DSM 3109 / ATCC 43589 [Ma 2013]
- 2,2-dimethylcyclohexanone-1,3-dione + NADPH + H+ -> (S)-3-hydroxy-2,2-dimethylcyclohexanone + NADP+; Saccharomyces cerevisiae [Ema 2006]
- 2,2-dimethylpropiophenone + NADPH + H+ -> 2,2-dimethylpropiophenol + NADP+ (product: over 90% chiral purity of the alcohol product); Sporidiobolus salmonicolor [Zhu 2006b]
- 2,3-bornanedione + NADPH -> ?; Homo sapiens [Wermuth 1981]
- 2,3-butanediol + NADP+ -> acetoin + NADPH + H+; Methanobacterium palustre [Bleicher 1991]
- 2,3-butanedione + NADPH + H+ -> ?; Homo sapiens [Kandeel 2019]
- 2,3-butanedione + NADPH + H+ -> ? + NADP+; Gluconobacter oxydans, Gluconobacter oxydans 621H [Schweiger 2010]
- 2,3-butanedione + NADPH + H+ -> ? + NADP+ (35.2% of the activity with ethyl 4-chloro-3-oxobutanoate); Scheffersomyces stipitis [Ye 2009b]
- 2,3-butanedione + NADPH -> ?; Homo sapiens [Bohren 1994]
- 2,3-butanedione + NADPH -> ? + NADP+; Homo sapiens [Carlquist 2008]
- 2,3-butanedione + NADPH => ? + NADP+; Cylindrocarpon sclerotigenum [Saratani 2003]
- 2,3-butanedione + NADPH => ? + NADP+ (low activity); Kluyveromyces lactis [Yamamoto 2002]
- 2,3-heptandione + NADPH + H+ -> ? + NADP+; Neurospora crassa, Neurospora crassa DSM 894 [Richter 2011]
- 2,3-heptanedione + NADPH + H+ -> ? + NADP+ (18.8% of the activity with dihydroxyacetone); Neurospora crassa [Richter 2011]
- 2,3-heptanedione + NADPH <=> ? + NADP+; Canis lupus familiaris [Endo 2007]
- 2,3-hexadione + NADPH -> ? + NADP+ (recombinant enzyme); Sus scrofa [Usami 2003]
- 2,3-hexandione + NADPH + H+ -> ? + NADP+; Neurospora crassa, Neurospora crassa DSM 894 [Richter 2011]
- 2,3-hexanedione + NADPH + H+ -> ? + NADP+; Gluconobacter oxydans, Gluconobacter oxydans 621H, Homo sapiens [Schweiger 2010, Hartmanova 2013]
- 2,3-hexanedione + NADPH + H+ -> ? + NADP+ (17.3% of the activity with dihydroxyacetone); Neurospora crassa [Richter 2011]
- 2,3-hexanedione + NADPH <=> ? + NADP+; Canis lupus familiaris [Endo 2007]
- 2,3-pentanedione + NADPH + H+ -> (R)-2-hydroxy-pentane-3-one + NADP+; Gluconobacter oxydans, Gluconobacter oxydans 621H [Schweiger 2010]
- 2,3-pentanedione + NADPH + H+ -> (S)-2-hydroxy-pentane-3-one + NADP+; Gluconobacter oxydans, Gluconobacter oxydans 621H [Schweiger 2010]
- 2,3-pentanedione + NADPH + H+ -> ? + NADP+; Starmerella magnoliae [Wada 1998]
- 2,3-pentanedione + NADPH + H+ -> ? + NADP+ (58.6% of the activity with ethyl 4-chloro-3-oxobutanoate); Scheffersomyces stipitis [Ye 2009b]
- 2,3-pentanedione + NADPH + H+ <=> ? + NADP+; Canis lupus familiaris [Endo 2007]
- 2,3-pentanedione + NADPH + H+ => ? + NADP+; Kluyveromyces lactis [Yamamoto 2002]
- 2,3-pentanedione + NADPH + H+ => ? + NADP+ (low activity); Cylindrocarpon sclerotigenum [Saratani 2003]
- 2,4-dichlorobenzaldehyde + NADPH + H+ -> 2,4-dichlorobenzyl alcohol + NADP+ (lowest activity); Candida parapsilosis [Karanam 2019]
- 2,4-octanedione + NADPH + H+ -> (S)-2-hydroxy-4-octanone + NADP+; Saccharomyces cerevisiae [Ema 2006]
- 2,5-diketo-D-gluconate + NADPH + H+ -> ? + NADP+; Gluconobacter oxydans [Schweiger 2010]
- 2-(3,4,6-tri-[3,4,5,6-tetrahydro])phthalimido-ethyl-3-oxobutanoate + NADPH + H+ -> ethyl (3R)-2-[(1,3-dioxo-1,3,4,5,6,7-hexahydro-2H-isoindol-2-yl)methyl]-3-hydroxybutanoate + NADP+; Kluyveromyces marxianus [Cha 2002]
- 2-(3,5-difluoro)phthalimido-ethyl-3-oxobutanoate + NADPH + H+ -> ethyl (3R)-2-[(4,7-difluoro-1,3-dioxo-1,3-dihydro-2H-isoindol-2-yl)methyl]-3-hydroxybutanoate + NADP+; Kluyveromyces marxianus [Cha 2002]
- 2-(3-fluoro)phthalimido-ethyl-3-oxobutanoate + NADPH + H+ -> ethyl (3R)-2-[(4-fluoro-1,3-dioxo-1,3-dihydro-2H-isoindol-2-yl)methyl]-3-hydroxybutanoate + NADP+; Kluyveromyces marxianus [Cha 2002]
- 2-(3-fluoro)phthalimido-methyl-3-oxobutanoate + NADPH + H+ -> methyl (3R)-2-[(4-fluoro-1,3-dioxo-1,3-dihydro-2H-isoindol-2-yl)methyl]-3-hydroxybutanoate + NADP+; Kluyveromyces marxianus [Cha 2002]
- 2-(3-methoxy)phthalimido-ethyl-3-oxobutanoate + NADPH + H+ -> ethyl (3R)-3-hydroxy-2-[(4-methoxy-1,3-dioxo-1,3-dihydro-2H-isoindol-2-yl)methyl]butanoate + NADP+; Kluyveromyces marxianus [Cha 2002]
- 2-(4-fluoro)phthalimido-ethyl-3-oxobutanoate + NADPH + H+ -> ethyl (3R)-2-[(5-fluoro-1,3-dioxo-1,3-dihydro-2H-isoindol-2-yl)methyl]-3-hydroxybutanoate + NADP+; Kluyveromyces marxianus [Cha 2002]
- 2-(4-methyl)phthalimido-ethyl-3-oxobutanoate + NADPH + H+ -> ethyl (3R)-3-hydroxy-2-[(5-methyl-1,3-dioxo-1,3-dihydro-2H-isoindol-2-yl)methyl]butanoate + NADP+; Kluyveromyces marxianus [Cha 2002]
- 2-(4-methyl)phthalimido-methyl-3-oxobutanoate + NADPH + H+ -> methyl (3R)-3-hydroxy-2-[(5-methyl-1,3-dioxo-1,3-dihydro-2H-isoindol-2-yl)methyl]butanoate + NADP+; Kluyveromyces marxianus [Cha 2002]
- 2-(4-tert-butyl)phthalimido-ethyl-3-oxobutanoate + NADPH + H+ -> ethyl (3R)-2-[(5-tert-butyl-1,3-dioxo-1,3-dihydro-2H-isoindol-2-yl)methyl]-3-hydroxybutanoate + NADP+; Kluyveromyces marxianus [Cha 2002]
- 2-benzoylpyridine + NADPH -> (S)-alpha-phenyl-2-pyridylmethanol + NADP+ (highly stereoselective reaction, native and recombinant enzymes, low activity); Sus scrofa [Shimada 2003]
- 2-benzoylpyridine + NADPH -> ?; Oryctolagus cuniculus [Imamura 1999]
- 2-bromo-aceto-2-chlorophenone + NADPH -> (R)-2-bromo-1-(2-chlorophenyl)ethanol + NADP+ (stereospecific enzyme; product: product reacts spontaneously to the (R)-styrene oxide derivative in NaOH); Rhodotorula glutinis [Kizaki 2005]
- 2-bromo-aceto-3-chlorophenone + NADPH -> (R)-2-bromo-1-(3-chlorophenyl)ethanol + NADP+ (stereospecific enzyme; product: product reacts spontaneously to the (R)-styrene oxide derivative in NaOH); Rhodotorula glutinis [Kizaki 2005]
- 2-bromo-aceto-4-chlorophenone + NADPH -> (R)-2-bromo-1-(4-chlorophenyl)ethanol + NADP+ (stereospecific enzyme; product: product reacts spontaneously to the (R)-styrene oxide derivative in NaOH); Rhodotorula glutinis [Kizaki 2005]
- 2-bromo-acetophenone + NADPH -> (R)-2-bromo-1-phenylethanol + NADP+ (i.e. phenacyl bromide, stereospecific enzyme; product: product reacts spontaneously to the (R)-styrene oxide derivative in NaOH); Rhodotorula glutinis [Kizaki 2005]
- 2-bromobenzaldehyde + NADPH + H+ -> 2-bromobenzyl alcohol + NADP+; Candida parapsilosis [Karanam 2019]
- 2-butanol + NADP+ <=> 2-butanone + NADPH + H+; Methanobacterium palustre [Bleicher 1991]
- 2-butanone + NADPH -> 2-butanol + NADP+; Sus scrofa [Oritani 1992]
- 2-butanone + NADPH -> 2-butanol + NADP+ (low activity); Rhodotorula glutinis [Kizaki 2005]
- 2-chloro-1-(3,4-dichlorophenyl)ethan-1-one + NADPH + H+ -> 2-chloro-1-(3,4-dichlorophenyl)ethan-1-ol + NADP+ (41% conversion after 24 h, 99% R-enantiomeric excess); Bacillus subtilis [Naeem 2018]
- 2-chloro-aceto-3-chlorophenone + NADPH -> (R)-2-chloro-1-(3-chlorophenyl)ethanol + NADP+ (i.e. 3-chlorophenacyl chloride; product: product reacts spontaneously to the (R)-styrene oxide derivative in NaOH); Rhodotorula glutinis [Kizaki 2005]
- 2-chloroacetophenone + NADPH + H+ -> (R)-2-chloro-1-phenylethanol + NADP+ (product: 74.5% conversion, 99% enantiomeric excess); Bacillus sp. (in: Bacteria), Bacillus sp. (in: Bacteria) ECU0013 [Ni 2011]
- 2-chloroacetophenone + NADPH + H+ -> (RS)-2-chloro-1-phenylethan-1-ol + NADP+ (100% conversion); Candida parapsilosis, Candida parapsilosis ATCC 7330 [Sudhakara 2017]
- 2-chlorobenzaldehyde + NADPH + H+ -> 2-chlorobenzyl alcohol + NADP+; Candida macedoniensis, Candida parapsilosis, Candida parapsilosis ATCC 7330 [Kataoka 1992, Aggarwal 2018]
- 2-chlorobenzaldehyde + NADPH + H+ -> 2-chlorobenzylalcohol + NADP+; Rhodotorula glutinis [Kizaki 2005]
- 2-cyanobenzaldehyde + NADPH + H+ -> 2-cyanobenzyl alcohol + NADP+; Candida parapsilosis [Karanam 2019]
- 2-fluorobenzaldehyde + NADPH + H+ -> 2-fluorobenzyl alcohol + NADP+; Candida parapsilosis [Karanam 2019]
- 2-halo-acetophenone + NADPH -> (R)-2-halo-1-phenylethanol + NADP+ (i.e. phenacyl halide, stereospecific enzyme; product: product reacts spontaneously to the (R)-styrene oxide derivative in NaOH); Rhodotorula glutinis [Kizaki 2005]
- 2-heptanone + NADPH -> 2-heptanol + NADP+; Rhodotorula glutinis [Kizaki 2005]
- 2-hydroxy-3-butanone + NADPH -> 2,3-dihydroxybutanol + NADP+; Homo sapiens [Carlquist 2008]
- 2-hydroxyacetophenone + NADH + H+ -> (S)-1-phenyl-1,2-ethanediol + NAD+; Starmerella magnoliae, Starmerella magnoliae AKU4643, Candida parapsilosis, Cricetulus griseus [Morikawa 2005, Zhang 2008a, Miura 2009a]
- 2-hydroxyacetophenone + NADPH + H+ -> (R)-1-phenyl-1,2-ethanediol + NADP+; Candida parapsilosis [Zhang 2009a]
- 2-hydroxyacetophenone + NADPH + H+ -> (R)-1-phenyl-1,2-ethanediol + NADP+ (product: product of mutant enzyme S67D/H68D, 95.4% purity); Candida parapsilosis [Zhang 2009b]
- 2-hydroxyacetophenone + NADPH + H+ -> (RS)-1-phenyl-1,2-ethanediol + NADP+ (100% conversion, more than 99% S-enantiomeric excess); Candida parapsilosis, Candida parapsilosis ATCC 7330 [Sudhakara 2017]
- 2-hydroxyacetophenone + NADPH + H+ -> (S)-1-phenyl-1,2-ethanediol + NADP+; Candida parapsilosis [Zhang 2008a, Zhang 2008b]
- 2-hydroxyacetophenone + NADPH + H+ -> (S)-1-phenyl-1,2-ethanediol + NADP+ (product: product of wild-type enzyme, 96.2% purity); Candida parapsilosis [Zhang 2009b]
- 2-ketopantothenonitrile + NADPH -> ?; Candida macedoniensis [Kataoka 1992]
- 2-methyl-1,4-benzoquinone + NADPH -> ?; Oryctolagus cuniculus [Imamura 2000]
- 2-nitrobenzaldehyde + NADPH -> 2-nitrobenzyl alcohol + NADP+; Cavia porcellus, Candida macedoniensis, Homo sapiens [Usui 1984, Kataoka 1992, Bohren 1994]
- 2-nitrobenzaldehyde + NADPH -> 2-nitrobenzylalcohol + NADP+; Rhodotorula glutinis [Kizaki 2005]
- 2-octanone + NADPH + H+ -> ? + NADP+ (64.6% activity compared to ethyl 4-chloroacetoacetate); Bacillus subtilis, Bacillus subtilis 168 [Luo 2019]
- 2-oxo-2-phenylacetaldehyde + NADH + H+ -> ? + NAD+; Candida parapsilosis [Aggarwal 2018]
- 2-oxo-2-phenylacetaldehyde + NADPH + H+ -> (S)-1-phenylethane-1,2-diol + NADP+ (11% conversion, more than 99% S-enantiomeric excess); Candida parapsilosis [Aggarwal 2018]
- 2-oxo-2-phenylacetaldehyde + NADPH + H+ -> ? + NADP+; Candida parapsilosis [Aggarwal 2018]
- 2-oxo-2-phenylacetic acid + NADPH + H+ -> ? + NADP+; Candida parapsilosis [Aggarwal 2018]
- 2-oxo-4-phenylbutanoate + NADPH + H+ -> (R)-2-hydroxy-4-phenylbutanoate + NADP+ (77.1% of the activity with ethyl 2-oxo-4-phenylbutanoate); Pichia kudriavzevii, Pichia kudriavzevii SW 2026 [Li 2010]
- 2-oxobutyric acid + NADPH -> 2-hydroxybutyric acid + NADP+ (low activity); Rhodotorula glutinis [Kizaki 2005]
- 2-pentanol + NADP+ <=> 2-pentanone + NADPH + H+; Methanobacterium palustre [Bleicher 1991]
- 2-pentanone + NADPH -> 2-pentanol + NADP+; Sus scrofa [Oritani 1992]
- 2-phthalimido-ethyl-3-oxobutanoate + NADPH + H+ -> ethyl (3R)-2-[(1,3-dioxo-1,3-dihydro-2H-isoindol-2-yl)methyl]-3-hydroxybutanoate + NADP+ (reduction of the beta-keto group to stereospecifically give the (R)-alcohol); Kluyveromyces marxianus [Cha 2002]
- 2-propanol + NADP+ <=> propanone + NADPH + H+ (product: 2-propanone i.e. acetone); Methanobacterium palustre [Bleicher 1991]
- 3'-fluoroacetophenone + NADPH + H+ -> ? + NADP+ (18.8% activity compared to ethyl 4-chloroacetoacetate); Bacillus subtilis, Bacillus subtilis 168 [Luo 2019]
- 3,4-hexandione + NADPH + H+ -> ? + NADP+ (low activity); Neurospora crassa [Richter 2011]
- 3,5-bis(trifluoromethyl) acetophenone + NADPH + H+ -> (R)-[3,5-bis(trifluoromethyl)phenyl] ethanol + NADP+; Lentilactobacillus kefiri [Chen 2016]
- 3-benzoylpyridine + NADPH -> (S)-alpha-phenyl-3-pyridylmethanol + NADP+ (highly stereoselective reaction, native and recombinant enzymes); Sus scrofa [Shimada 2003]
- 3-benzoylpyridine + NADPH -> (S)-alpha-phenyl-3-pyridylmethanol + NADP+ (recombinant enzyme); Sus scrofa [Usami 2003]
- 3-benzoylpyridine + NADPH -> ?; Sus scrofa, Oryctolagus cuniculus [Oritani 1992, Imamura 1999]
- 3-bromoacetophenone + NADPH + H+ -> 1-(3-bromophenyl)ethanol + NADP+ (61% conversion after 24 h); Bacillus subtilis [Naeem 2018]
- 3-bromobenzaldehyde + NADPH + H+ -> 3-bromobenzyl alcohol + NADP+; Candida parapsilosis [Karanam 2019]
- 3-chlorobenzaldehyde + NADPH + H+ -> 3-chlorobenzylalcohol + NADP+; Rhodotorula glutinis [Kizaki 2005]
- 3-fluorobenzaldehyde + NADPH + H+ -> 3-fluorobenzyl alcohol + NADP+; Candida parapsilosis [Karanam 2019]
- 3-glutathionyl-4-hydroxynonanal + NADP+ -> 3-glutathionyl nonanoic-delta-lactone + NADPH + H+ (product: oxidation of the hemiacetal form of 3-glutathionyl-4-hydroxynonanal, generating the 3-glutathionyl nonanoic-delta-lactone); Homo sapiens [Rotondo 2016]
- 3-glutathionyl-4-hydroxynonanal + NADP+ -> 3-glutathionyl-1,4-dihydroxynonane + NADPH + H+; Homo sapiens [Barracco 2020]
- 3-glutathionyl-4-hydroxynonanal + NADPH + H+ -> 3-glutathionyl-1,4-dihydroxynonane + NADP+; Homo sapiens [Moschini 2015, Rotondo 2016, Moschini 2017]
- 3-glutathionyl-4-hydroxynonanal hemiacetal + NADPH + H+ -> 3-glutathionyl-gamma-nonanolactone + NADP+; Homo sapiens [Moschini 2017]
- 3-glutathionyl-hexanal + NADPH + H+ -> 3-glutathionyl-hexan-1-ol + NADP+; Homo sapiens [Rotondo 2016]
- 3-glutathionyl-nonanal + NADPH + H+ -> 3-glutathionyl-nonan-1-ol + NADP+; Homo sapiens [Rotondo 2016]
- 3-glutathionyl-propanal + NADPH + H+ -> 3-glutathionyl-propan-1-ol + NADP+; Homo sapiens [Rotondo 2016]
- 3-hydroxybenzaldehyde + NADPH + H+ -> 3-hydroxybenzyl alcohol + NADP+; Candida parapsilosis [Aggarwal 2018]
- 3-hydroxybenzaldehyde + NADPH + H+ -> 3-hydroxybenzyl alcohol + NADP+ (7.1% of the activity with ethyl 4-chloro-3-oxobutanoate); Scheffersomyces stipitis [Ye 2009b]
- 3-nitroacetophenone + NADPH -> 1-(3-nitrophenyl)ethanol + NADP+; Rhodotorula glutinis [Kizaki 2005]
- 3-nitroacetophenone + NADPH -> ?; Cavia porcellus [Usui 1984]
- 3-nitrobenzaldehyde + NADPH + H+ -> 3-nitrobenzyl alcohol + NADP+ (7.0% of the activity with ethyl 4-chloro-3-oxobutanoate); Scheffersomyces stipitis [Ye 2009b]
- 3-nitrobenzaldehyde + NADPH -> 3-nitrobenzyl alcohol + NADP+; Cavia porcellus [Usui 1984]
- 3-nitrobenzaldehyde + NADPH -> 3-nitrobenzylalcohol + NADP+; Rhodotorula glutinis [Kizaki 2005]
- 3-oxo-3-(2,4-difluorophenyl)propanenitrile + NADPH -> (R)-3-hydroxy-3-(2,4-difluorophenyl)propanenitrile + NADP+ (product: 92% yield, 98% enantiomeric excess); Starmerella magnoliae [Zhu 2007]
- 3-oxo-3-(3-methoxyphenyl)propanenitrile + NADPH -> (R)-3-hydroxy-3-(3-methoxyphenyl)propanenitrile + NADP+ (product: 89% yield, 97% enantiomeric excess); Starmerella magnoliae [Zhu 2007]
- 3-oxo-3-(3-nitrophenyl)propanenitrile + NADPH -> (R)-3-hydroxy-3-(3-nitrophenyl)propanenitrile + NADP+ (product: 87% yield, 99% enantiomeric excess); Starmerella magnoliae [Zhu 2007]
- 3-oxo-3-(4-bromophenyl)propanenitrile + NADPH -> (R)-3-hydroxy-3-(4-bromophenyl)propanenitrile + NADP+ (product: 88% yield, 99% enantiomeric excess); Starmerella magnoliae [Zhu 2007]
- 3-oxo-3-(4-chlorophenyl)propanenitrile + NADPH -> (R)-3-hydroxy-3-(4-chlorophenyl)propanenitrile + NADP+ (product: 90% yield, 99% enantiomeric excess); Starmerella magnoliae [Zhu 2007]
- 3-oxo-3-(4-cyanophenyl)propanenitrile + NADPH -> (R)-3-hydroxy-3-(4-cyanophenyl)propanenitrile + NADP+ (product: 90% yield, 99% enantiomeric excess); Starmerella magnoliae [Zhu 2007]
- 3-oxo-3-(4-fluorophenyl)propanenitrile + NADPH -> (R)-3-hydroxy-3-(4-fluorophenyl)propanenitrile + NADP+ (product: 90% yield, 99% enantiomeric excess); Starmerella magnoliae [Zhu 2007]
- 3-oxo-3-(4-methylphenyl)propanenitrile + NADPH -> (R)-3-hydroxy-3-(4-methylphenyl)propanenitrile + NADP+ (product: 90% yield, 98% enantiomeric excess); Starmerella magnoliae [Zhu 2007]
- 3-oxo-3-(4-nitrophenyl)propanenitrile + NADPH -> (R)-3-hydroxy-3-(4-nitrophenyl)propanenitrile + NADP+ (product: 86% yield, 99% enantiomeric excess); Starmerella magnoliae [Zhu 2007]
- 3-oxo-3-phenylpropanenitrile + NADPH -> (R)-3-hydroxy-3-phenylpropanenitrile + NADP+ (product: 85% yield, 98% enantiomeric excess); Starmerella magnoliae [Zhu 2007]
- 3alpha-hydroxy-5beta-androstan-17-one + NADPH -> ?; Sus scrofa [Hara 1992]
- 4'-chloroacetophenone + NADPH + H+ -> (S)-1-(4-chlorophenyl)ethanol + NADP+ (64% of the activity with 2-chloroacetophenone; product: 49.6% conversion, 99% enantiomeric excess); Bacillus sp. (in: Bacteria), Bacillus sp. (in: Bacteria) ECU0013 [Ni 2011]
- 4'-fluoroacetophenone + NADPH + H+ -> ? + NADP+ (12.4% activity compared to ethyl 4-chloroacetoacetate); Bacillus subtilis [Luo 2019]
- 4-(6-methoxy-2-benzoxazolyl)acetophenone + NADPH -> ?; Rattus norvegicus [Naganuma 1990]
- 4-(methylnitrosamino)-1-(3-pyridyl)-1-butanone + NADPH + H+ -> 4-(methylnitrosamino)-1-(3-pyridyl)-1-butanol + NADP+; Homo sapiens [Hartmanova 2013]
- 4-acetylpyridine + NADPH -> ?; Oryctolagus cuniculus [Imamura 1999, Imamura 2003]
- 4-acetylpyridine + NADPH -> ? + NADP+; Rhodotorula glutinis [Kizaki 2005]
- 4-benzoylpyridine + NADPH + H+ -> (S)-alpha-phenyl-4-pyridylmethanol + NADP+; Canis lupus familiaris, Sus scrofa, Homo sapiens, Cricetulus griseus, Rattus norvegicus [Endo 2007, Imamura 2007, Miura 2008, Miura 2009b]
- 4-benzoylpyridine + NADPH + H+ -> (S)-alpha-phenyl-4-pyridylmethanol + NADP+ (highly stereoselective reaction, native and recombinant enzymes); Sus scrofa [Shimada 2003]
- 4-benzoylpyridine + NADPH + H+ -> (S)-alpha-phenyl-4-pyridylmethanol + NADP+ (recombinant enzyme); Sus scrofa [Usami 2003]
- 4-benzoylpyridine + NADPH + H+ -> (S)-phenyl(pyridin-4-yl)methanol + NADP+; Cricetulus griseus, Homo sapiens, Sus scrofa [Miura 2009a, Hartmanova 2013, Shimada 2014]
- 4-benzoylpyridine + NADPH + H+ -> ? + NADP+; Homo sapiens [Hartmanova 2013]
- 4-benzoylpyridine + NADPH + H+ -> phenyl-4-pyridylmethanol + NADP+; Sus scrofa [Tanaka 2008]
- 4-benzoylpyridine + NADPH + H+ => (S)-alpha-phenyl-4-pyridylmethanol + NADP+ (isozymes CHCR1-3); Cricetulus griseus [Terada 2003]
- 4-benzoylpyridine + NADPH -> ?; Cavia porcellus, Rattus norvegicus, Sus scrofa, Gallus gallus, Homo sapiens [Nakayama 1982, Iwata 1990, Oritani 1992, Nishinaka 1993, Inazu 1992, Bohren 1994]
- 4-benzoylpyridine + NADPH => ?; Oryctolagus cuniculus [Imamura 1999]
- 4-bromoacetophenone + NADPH + H+ -> (1S)-1-(4-bromophenyl)ethanol + (1R)-1-(4-bromophenyl)ethanol + NADP+ (product: wild-type, (R)-configuration of product with 42% enantiomeric excess, mutant Q245H, (S)-configuration with 92%, mutant Q245P, with 98%, mutant Q245L, with 97% enantiomeric excess, respectively); Sporidiobolus salmonicolor [Zhu 2008]
- 4-bromobenzaldehyde + NADPH + H+ -> (4-bromophenyl)methanol + NADP+ (99% conversion); Komagataella pastoris, Komagataella pastoris GS115 [Li 2013]
- 4-bromobenzaldehyde + NADPH + H+ -> 4-bromobenzyl alcohol + NADP+; Candida parapsilosis [Karanam 2019]
- 4-carboxybenzaldehyde + NADPH -> 4-carboxybenzyl alcohol + NADP+; Homo sapiens [Wermuth 1981, Inazu 1992]
- 4-chloro-3-oxobutanoate + NADPH + H+ -> ethyl (S)-4-chloro-3-hydroxybutanoate + NADP+ (reduction of 4-chloro-3-oxobutanoate to ethyl (S)-4-chloro-3-hydroxybutanoate by transformants in an aqueous mono-phase system for 18 h, gives a molar yield of 94% and an optical purity of the (S)-isomer of more than 99% enantiomeric excess); Scheffersomyces stipitis [Ye 2009a]
- 4-chloroacetophenone + NADPH + H+ -> (1S)-1-(4-chlorophenyl)ethanol + (1R)-1-(4-chlorophenyl)ethanol + NADP+ (product: wild-type, (R)-configuration of product with 14% enantiomeric excess, mutant Q245H, (S)-configuration with 90%, mutant Q245P, with 96%, mutant Q245L, with 96% enantiomeric excess, respectively); Sporidiobolus salmonicolor [Zhu 2008]
- 4-chlorobenzaldehyde + NADPH + H+ -> (4-chlorophenyl)methanol + NADP+ (99% conversion); Komagataella pastoris, Komagataella pastoris GS115 [Li 2013]
- 4-chlorobenzaldehyde + NADPH + H+ -> 4-chlorobenzylalcohol + NADP+; Rhodotorula glutinis [Kizaki 2005]
- 4-cyanobenzaldehyde + NADPH + H+ -> 4-cyanobenzyl alcohol + NADP+; Candida parapsilosis [Karanam 2019]
- 4-fluorobenzaldehyde + NADPH + H+ -> (4-fluorophenyl)methanol + NADP+ (99% conversion); Komagataella pastoris [Li 2013]
- 4-hexanoylpyridine + NADPH + H+ -> 1-(pyridin-4-yloxy)hexan-1-ol + NADP+ (native and recombinant enzymes); Sus scrofa [Shimada 2003]
- 4-hexanoylpyridine + NADPH + H+ -> 1-(pyridin-4-yloxy)hexan-1-ol + NADP+ (recombinant enzyme); Sus scrofa [Usami 2003]
- 4-hexanoylpyridine + NADPH -> 1-(pyridin-4-yloxy)hexan-1-ol + NADP+; Canis lupus familiaris [Endo 2007]
- 4-hydroxy-2-hexenal + NADPH + H+ -> ?; Homo sapiens [Moschini 2017]
- 4-hydroxybenzaldehyde + NADPH + H+ -> 4-hydroxybenzyl alcohol + NADP+; Candida parapsilosis, Candida parapsilosis ATCC 7330 [Aggarwal 2018]

Enzyme: EC 1.1.1.184: carbonyl reductase (NADPH).

References:
[Wermuth 1981] Wermuth, B. Purification and properties of an NADPH-dependent carbonyl reductase from human brain. Relationship to prostaglandin 9-ketoreductase and xenobiotic ketone reductase (1981), J. Biol. Chem., 256, 1206-1213.
[Nakayama 1982] Nakayama, T.; Hara, A.; Sawada, H. Purification and characterization of a novel pyrazole-sensitive carbonyl reductase in guinea pig lung (1982), Arch. Biochem. Biophys., 217, 564-573.
[Iwata 1990] Iwata, N.; Inazu, N.; Takeo, S.; Satoh, T. Carbonyl reductases from rat testis and vas deferens. Purification, properties and localization (1990), Eur. J. Biochem., 193, 75-81.
[Oritani 1992] Oritani, H.; Deyashiki, Y.; Nakayama, T.; Hara, A.; Sawada, H.; Matsuura, K.; Bunai, Y.; Ohya, I. Purification and characterization of pig lung carbonyl reductase (1992), Arch. Biochem. Biophys., 292, 539-547.
[Naganuma 1990] Naganuma, H.; Kondo, J.I.; Kawahara, Y. Enantiospecific assay for mammalian carbonyl reductase by liquid chromatography with fluorescence detection (1990), J. Chromatogr., 532, 65-74.
[Hara 1992] Hara, A.; Oritani, H.; Deyashiki, Y.; Nakayama, T.; Sawada, H. Activation of carbonyl reductase from pig lung by fatty acids (1992), Arch. Biochem. Biophys., 292, 548-554.
[Usui 1984] Usui, S.; Hara, A.; Nakayama, T.; Sawada, H. Purification and characterization of two forms of microsomal carbonyl reductase in guinea pig liver (1984), Biochem. J., 223, 697-705.
[Nishinaka 1993] Nishinaka, T.; Kinoshita, Y.; Terada, N.; Terada, T.; Mizoguchi, T.; Nishihara, T. Characterization of multiple forms of carbonyl reductase from chicken liver (1993), Enzyme, 46, 221-228.
[Inazu 1992] Inazu, N.; Ruepp, B.; Wirth, H.; Wermuth, B. Carbonyl reductase from human testis: purification and comparison with carbonyl reductase from human brain and rat testis (1992), Biochim. Biophys. Acta, 1116, 50-56.
[Kataoka 1992] Kataoka, M.; Doi, Y.; Sim, T.S.; Shimizu, S.; Yamada, H. A novel NADPH-dependent carbonyl reductase of Candida macedoniensis: purification and characterization (1992), Arch. Biochem. Biophys., 294, 469-474.
[Imamura 1999] Imamura, Y.; Migita, T.; Otagiri, M.; Choshi, T.; Hibino, S. Purification and catalytic properties of a tetrameric carbonyl reductase from rabbit heart (1999), J. Biochem., 125, 41-47.
[Imamura 2000] Imamura, Y.; Migita, T.; Uriu, Y.; Otagiri, M.; Okawara, T. Inhibitory effects of flavonoids on rabbit heart carbonyl reductase (2000), J. Biochem., 127, 653-658.
[Bohren 1994] Bohren, K.M.; Wermuth, B.; Harrison, D.; Ringe, D.; Petsko, G.A.; Gabbay, K.H. Expression, crystallization and preliminary crystallographic analysis of human carbonyl reductase (1994), J. Mol. Biol., 244, 659-664.
[Wada 1998] Wada, M.; Kataoka, M.; Kawabata, H.; Yasohara, Y.; Kizaki, N.; Hasegawa, J.; Shimizu, S. Purification and characterization of NADPH-dependent carbonyl reductase, involved in stereoselective reduction of ethyl 4-chloro-3-oxobutanoate, from Candida magnoliae (1998), Biosci. Biotechnol. Biochem., 62, 280-285.
[Yamamoto 2002] Yamamoto, H.; Kimoto, N.; Matsuyama, A.; Kobayashi, Y. Purification and properties of a carbonyl reductase useful for production of ethyl (S)-4-chloro-3-hydroxybutanoate from Kluyveromyces lactis (2002), Biosci. Biotechnol. Biochem., 66, 1775-1778.
[Saratani 2003] Saratani, Y.; Uheda, E.; Yamamoto, H.; Nishimura, A.; Yoshizako, F. Purification and properties of a carbonyl reductase involved in stereoselective reduction of ethyl 4-chloro-3-oxobutanoate from Cylindrocarpon sclerotigenum IFO 31855 (2003), Biosci. Biotechnol. Biochem., 67, 1417-1420.
[Kizaki 2005] Kizaki, N.; Sawa, I.; Yano, M.; Yasohara, Y.; Hasegawa, J. Purification and characterization of a yeast carbonyl reductase for synthesis of optically active (R)-styrene oxide derivatives (2005), Biosci. Biotechnol. Biochem., 69, 79-86.
[Cha 2002] Cha, J.H.; Pae, A.N.; Choi, K.I.; Cho, Y.S.; Kim, W.H.; Han, Y.S.; Yun, H.C.; Lee, J.; Koh, H.Y.; Lee, E. Stereochemical control in diastereoselective reduction of alpha-substituted-beta-ketoesters using a reductase purified from Kluyveromyces marxianus (2002), Biotechnol. Lett., 24, 1695-1698.
[Usami 2003] Usami, N.; Ishikura, S.; Abe, H.; Nagano, M.; Uebuchi, M.; Kuniyasu, A.; Otagiri, M.; Nakayama, H.; Imamura, Y.; Hara, A. Cloning, expression and tissue distribution of a tetrameric form of pig carbonyl reductase (2003), Chem. Biol. Interact., 143-144, 353-361.
[Terada 2003] Terada, T.; Sugihara, Y.; Nakamura, K.; Mizobuchi, H.; Maeda, M. Further characterization of chinese hamster carbonyl reductases (CHCRs) (2003), Chem. Biol. Interact., 143-144, 373-381.
[Imamura 2003] Imamura, Y.; Koga, T.; Shimada, H.; Otagiri, M. Inactivation of rabbit liver carbonyl reductase by phenylglyoxal and 2,3,4-trinitrobenzenesulfonate sodium (2003), J. Enzyme Inhib. Med. Chem., 18, 35-39.
[Shimada 2003] Shimada, H.; Fujiki, S.; Oginuma, M.; Asakawa, M.; Okawara, T.; Kato, K.; Yamamura, S.; Akita, H.; Hara, A.; Imamura, Y. Stereoselective reduction of 4-benzoylpyridine by recombinant pig heart carbonyl reductase (2003), J. Mol. Catal. B, 23, 29-35.
[Morikawa 2005] Morikawa, S.; Nakai, T.; Yasohara, Y.; Nanba, H.; Kizaki, N.; Hasegawa, J. Highly active mutants of carbonyl reductase S1 with inverted coenzyme specificity and production of optically active alcohols (2005), Biosci. Biotechnol. Biochem., 69, 544-552.
[Zhu 2006b] Zhu, D.; Hua, L. Enantioselective enzymatic reductions of sterically bulky aryl alkyl ketones catalyzed by a NADPH-dependent carbonyl reductase (2006), J. Org. Chem., 71, 9484-9486.
[Zhu 2006c] Zhu, D.; Yang, Y.; Buynak, J.D.; Hua, L. Stereoselective ketone reduction by a carbonyl reductase from Sporobolomyces salmonicolor. Substrate specificity, enantioselectivity and enzyme-substrate docking studies (2006), Org. Biomol. Chem., 4, 2690-2695.
[Ema 2006] Ema, T.; Yagasaki, H.; Okita, N.; Takeda, M.; Sakai, T. Asymmetric reduction of ketones using recombinant E. coli cells that produce a versatile carbonyl reductase with high enantioselectivity and broad substrate specificity (2006), Tetrahedron, 62, 6143-6149.
[Zhang 2008a] Zhang, R.; Xu, Y.; Sun, Y.; Nie, Y.; Mu, X.; Li, X.; Zhang, X.C.; Rao, Z. Crystallization and preliminary X-ray crystallographic analysis of a carbonyl reductase from Candida parapsilosis (2008), Acta Crystallogr. Sect. F, 64, 252-254.
[Endo 2007] Endo, S.; Matsunaga, T.; Nagano, M.; Abe, H.; Ishikura, S.; Imamura, Y.; Hara, A. Characterization of an oligomeric carbonyl reductase of dog liver: its identity with peroxisomal tetrameric carbonyl reductase (2007), Biol. Pharm. Bull., 30, 1787-1791.
[Carlquist 2008] Carlquist, M.; Frejd, T.; Gorwa-Grauslund, M.F. Flavonoids as inhibitors of human carbonyl reductase 1 (2008), Chem. Biol. Interact., 174, 98-108.
[Imamura 2007] Imamura, Y.; Narumi, R.; Shimada, H. Inhibition of carbonyl reductase activity in pig heart by alkyl phenyl ketones (2007), J. Enzyme Inhib. Med. Chem., 22, 105-109.
[Miura 2008] Miura, T.; Nishinaka, T.; Terada, T. Different functions between human monomeric carbonyl reductase 3 and carbonyl reductase 1 (2008), Mol. Cell. Biochem., 315, 113-121.
[Zhu 2008] Zhu, D.; Yang, Y.; Majkowicz, S.; Pan, T.H.; Kantardjieff, K.; Hua, L. Inverting the enantioselectivity of a carbonyl reductase via substrate-enzyme docking-guided point mutation (2008), Org. Lett., 10, 525-528.
[Zhu 2007] Zhu, D.; Ankati, H.; Mukherjee, C.; Yang, Y.; Biehl, E.R.; Hua, L. Asymmetric reduction of beta-ketonitriles with a recombinant carbonyl reductase and enzymatic transformation to optically pure beta-hydroxy carboxylic acids (2007), Org. Lett., 9, 2561-2563.
[Tanaka 2008] Tanaka, N.; Aoki, K.; Ishikura, S.; Nagano, M.; Imamura, Y.; Hara, A.; Nakamura, K.T. Molecular basis for peroxisomal localization of tetrameric carbonyl reductase (2008), Structure, 16, 388-397.
[Zhang 2009a] Zhang, R.; Xu, Y.; Geng, Y.; Wang, S.; Sun, Y.; Xiao, R. Improved production of (R)-1-phenyl-1,2-ethanediol by a codon-optimized R-specific carbonyl reductase from Candida parapsilosis in Escherichia coli (2009), Appl. Biochem. Biotechnol., 160, 868-878.
[Zhang 2009b] Zhang, R.; Xu, Y.; Sun, Y.; Zhang, W.; Xiao, R. Ser67Asp and His68Asp substitutions in candida parapsilosis carbonyl reductase alter the coenzyme specificity and enantioselectivity of ketone reduction (2009), Appl. Environ. Microbiol., 75, 2176-2183.
[Ye 2009a] Ye, Q.; Yan, M.; Xu, L.; Cao, H.; Li, Z.; Chen, Y.; Li, S.; Ying, H. A novel carbonyl reductase from Pichia stipitis for the production of ethyl (S)-4-chloro-3-hydroxybutanoate (2009), Biotechnol. Lett., 31, 537-542.
[Miura 2009a] Miura, T.; Nishinaka, T.; Takama, M.; Murakami, M.; Terada, T. Chinese hamster monomeric carbonyl reductases of the short-chain dehydrogenase/reductase superfamily (2009), Chem. Biol. Interact., 178, 110-116.
[Miura 2009b] Miura, T.; Itoh, Y.; Takada, M.; Tsutsui, H.; Yukimura, T.; Nishinaka, T.; Terada, T. Investigation of the role of the amino acid residue at position 230 for catalysis in monomeric carbonyl reductase 3 (2009), Chem. Biol. Interact., 178, 211-214.
[Zhang 2008b] Zhang, R.; Zhu, G.; Zhang, W.; Cao, S.; Ou, X.; Li, X.; Bartlam, M.; Xu, Y.; Zhang, X.C.; Rao, Z. Crystal structure of a carbonyl reductase from Candida parapsilosis with anti-Prelog stereospecificity (2008), Protein Sci., 17, 1412-1423.
[Ye 2009b] Ye, Q.; Yan, M.; Yao, Z.; Xu, L.; Cao, H.; Li, Z.; Chen, Y.; Li, S.; Bai, J.; Xiong, J.; Ying, H.; Ouyang, P. A new member of the short-chain dehydrogenases/reductases superfamily: purification, characterization and substrate specificity of a recombinant carbonyl reductase from Pichia stipitis (2009), Biores. Technol., 100, 6022-6027.
[Ma 2013] Ma, Y.H.; Lv, D.Q.; Zhou, S.; Lai, D.Y.; Chen, Z.M. Characterization of an aldo-keto reductase from Thermotoga maritima with high thermostability and a broad substrate spectrum (2013), Biotechnol. Lett., 35, 757-762.
[Richter 2011] Richter, N.; Hummel, W. Biochemical characterisation of a NADPH-dependent carbonyl reductase from Neurospora crassa reducing alpha- and beta-keto esters (2011), Enzyme Microb. Technol., 48, 472-479.
[Schweiger 2010] Schweiger, P.; Gross, H.; Deppenmeier, U. Characterization of two aldo-keto reductases from Gluconobacter oxydans 621H capable of regio- and stereoselective alpha-ketocarbonyl reduction (2010), Appl. Microbiol. Biotechnol., 87, 1415-1426.
[Ni 2011] Ni, Y.; Li, C.X.; Ma, H.M.; Zhang, J.; Xu, J.H. Biocatalytic properties of a recombinant aldo-keto reductase with broad substrate spectrum and excellent stereoselectivity (2011), Appl. Microbiol. Biotechnol., 89, 1111-1118.
[Hartmanova 2013] Hartmanova, T.; Tambor, V.; Len?o, J.; Staab-Weijnitz, C.A.; Maser, E.; Wsol, V. S-nitrosoglutathione covalently modifies cysteine residues of human carbonyl reductase 1 and affects its activity (2013), Chem. Biol. Interact., 202, 136-145.
[Bleicher 1991] Bleicher, K.; Winter, J. Purification and properties of F420- and NADP(+)-dependent alcohol dehydrogenases of Methanogenium liminatans and Methanobacterium palustre, specific for secondary alcohols (1991), Eur. J. Biochem., 200, 43-51.
[Li 2010] Li, N.; Ni, Y.; Sun, Z. Purification and characterization of carbonyl reductase from Candida krusei SW 2026 involved in enantioselective reduction of ethyl 2-oxo-4-phenylbutyrate (2010), J. Mol. Catal. B, 66, 190-197.
[Li 2013] Li, Z.; Liu, W.; Chen, X.; Jia, S.; Wu, Q.; Zhu, D.; Ma, Y. Highly enantioselective double reduction of phenylglyoxal to (R)-1-phenyl-1,2-ethanediol by one NADPH-dependent yeast carbonyl reductase with a broad substrate profile (2013), Tetrahedron, 69, 3561-3564.
[Moschini 2015] Moschini, R.; Peroni, E.; Rotondo, R.; Renzone, G.; Melck, D.; Cappiello, M.; Srebot, M.; Napolitano, E.; Motta, A.; Scaloni, A.; Mura, U.; Del-Corso, A. NADP(+)-dependent dehydrogenase activity of carbonyl reductase on glutathionylhydroxynonanal as a new pathway for hydroxynonenal detoxification (2015), Free Radic. Biol. Med., 83, 66-76.
[Rotondo 2016] Rotondo, R.; Moschini, R.; Renzone, G.; Tuccinardi, T.; Balestri, F.; Cappiello, M.; Scaloni, A.; Mura, U.; Del-Corso, A. Human carbonyl reductase 1 as efficient catalyst for the reduction of glutathionylated aldehydes derived from lipid peroxidation (2016), Free Radic. Biol. Med., 99, 323-332.
[Shimada 2014] Shimada, H.; Tanigawa, T.; Matayoshi, K.; Katakura, K.; Babazono, K.; Takayama, H.; Murahashi, T.; Akita, H.; Higuchi, T.; Eto, M.; Imamura, Y. Comparative inhibition of tetrameric carbonyl reductase activity in pig heart cytosol by alkyl 4-pyridyl ketones (2014), J. Enzyme Inhib. Med. Chem., 29, 397-400.
[Chen 2016] Chen, K.; Li, K.; Deng, J.; Zhang, B.; Lin, J.; Wei, D. Carbonyl reductase identification and development of whole-cell biotransformation for highly efficient synthesis of (R)-[3,5-bis(trifluoromethyl)phenyl] ethanol (2016), Microb. Cell Fact., 15, 191.
[Barracco 2020] Barracco, V.; Moschini, R.; Renzone, G.; Cappiello, M.; Balestri, F.; Scaloni, A.; Mura, U.; Del-Corso, A. Dehydrogenase/reductase activity of human carbonyl reductase 1 with NADP(H) acting as a prosthetic group (2020), Biochem. Biophys. Res. Commun., 522, 259-263 .
[Naeem 2018] Naeem, M.; Rehman, A.; Shen, B.; Ye, L.; Yu, H. Semi-rational engineering of carbonyl reductase YueD for efficient biosynthesis of halogenated alcohols with in situ cofactor regeneration (2018), Biochem. Eng. J., 137, 62-70 .
[Luo 2019] Luo, W.; Du, H.; Bonku, E.; Hou, Y.; Li, L.; Wang, X.; Yang, Z. An alkali-tolerant carbonyl reductase from Bacillus subtilis by gene mining identification and application (2019), Catal. Lett., 149, 2973-2983 .
[Karanam 2019] Karanam, V.; Chaudhury, D.; Chadha, A. Understanding (R) specific carbonyl reductase from candida parapsilosis ATCC 7330 [CpCR] Substrate scope, kinetic studies and the role of zinc (2019), Catalysts, 9, 702 .
[Moschini 2017] Moschini, R.; Rotondo, R.; Renzone, G.; Balestri, F.; Cappiello, M.; Scaloni, A.; Mura, U.; Del-Corso, A. Kinetic features of carbonyl reductase 1 acting on glutathionylated aldehydes (2017), Chem. Biol. Interact., 276, 127-132 .
[Honda 2019] Honda, K.; Ono, T.; Okano, K.; Miyake, R.; Dekishima, Y.; Kawabata, H. Expression of engineered carbonyl reductase from Ogataea minuta in Rhodococcus opacus and its application to whole-cell bioconversion in anhydrous solvents (2019), J. Biosci. Bioeng., 127, 145-149 .
[Aggarwal 2018] Aggarwal, N.; Ananthathamula, R.; Karanam, V.; Doble, M.; Chadha, A. Understanding substrate specificity and enantioselectivity of carbonyl reductase from Candida parapsilosis ATCC 7330 (CpCR) Experimental and modeling studies (2018), Mol. Catal., 460, 40-45 .
[Sudhakara 2017] Sudhakara, S.; Chadha, A. A carbonyl reductase from Candida parapsilosis ATCC 7330 substrate selectivity and enantiospecificity (2017), Org. Biomol. Chem., 15, 4165-4171 .
[Kandeel 2019] Kandeel, M.; Al-Taher, A.; Al-Nazawi, M.; Ohhashi, K. Substructural dynamics of the phase-I drug metabolizing enzyme, carbonyl reductase 1, in response to various substrate and inhibitor configurations (2019), Trop. J. Pharm. Res., 18, 1635-1641 .